# Fasiglifam
KEGG drug group DG01681

Members:
- D10336  Fasiglifam (USAN/INN)
- D10567  Fasiglifam hydrate (JAN)
